MNXR151347: pyruvate decarboxylase (acetoin-forming)

Reaction: ACTN (MNXM1137655) + CO2 (MNXM13) = H(+) (MNXM1) + pyruvate (MNXM23) + acetaldehyde (MNXM75)
Mass and charge balanced.
Compounds:
- ACTN (MNXM1137655; seedM:cpd00361), C4H8O2, charge 0, SMILES CC(=O)[C@H](C)O
- CO2 (MNXM13; chebi:16526), CO2, charge 0, SMILES O=C=O
- H(+) (MNXM1; mnx:PROTON), H, charge 1, SMILES [H+]
- pyruvate (MNXM23; chebi:15361), C3H3O3, charge -1, SMILES CC(=O)C(=O)[O-]
- acetaldehyde (MNXM75; chebi:15343), C2H4O, charge 0, SMILES CC=O

The same reaction in each source database:
- ModelSEED rxn13394 (pyruvate decarboxylase (acetoin-forming); PYRDC2): Pyruvate + H+ + Acetaldehyde = CO2 + ACTN
- ModelSEED rxn26000 (RXN0-2022.c; pyruvate decarboxylase (acetoin-forming)): Pyruvate + H+ + Acetaldehyde = CO2 + ACTN
- ModelSEED rxn26001 (RXN0-2022.n; pyruvate decarboxylase (acetoin-forming)): Pyruvate + H+ + Acetaldehyde = CO2 + ACTN
- ModelSEED rxn32854 (RXN0-2022; pyruvate decarboxylase (acetoin-forming); rxn1417_v): Pyruvate + H+ + Acetaldehyde = CO2 + ACTN
- ModelSEED rxn32856 (RXN0-2022; pyruvate decarboxylase (acetoin-forming); rxn1417_r): Pyruvate + H+ + Acetaldehyde = CO2 + ACTN
